DAXX (death-domain associated protein)
Signalling relations curated in SPIKE. Organism: Homo sapiens.

Member of: PML-NB  (complex)
Upstream: ATM regulates (effect not stated) DAXX by phosphorylation [Matsuoka 2007, PMID 17525332]
Upstream: FAS activates (+) DAXX by physical interaction [Chang 1998, PMID 9743501]
Upstream: TGFbR activates (+) DAXX by physical interaction [Perlman 2001, PMID 11483955]
Upstream: ATR regulates (effect not stated) DAXX by phosphorylation. Stokes et al (Comb Lab) [Stokes 2007, PMID 18077418]
Downstream: DAXX activates (+) MAP3K5 by physical interaction [Chang 1998, PMID 9743501]
Interacts with: STAT3 (Y2H) [PMID 16331268, 17145710]; TCF4 (IP) [PMID 16569639]; TCF7L2 (Y2H) [PMID 17145710]; TAP1 [PMID 11003656]; MYH11 (Y2H) [PMID 20936779]; TSG101 (Y2H) [PMID 17145710]; HDAC2 (Y2H) [PMID 17145710]; HDAC1 (IP) [PMID 12529400]; TP53 (IP) [PMID 16713569]; TGFBR2 (Y2H) [PMID 11483955, 17145710]; MAP3K5 (Y2H) [PMID 9743501, 17145710]; DAPK3 (Y2H) [PMID 12917339, 17145710]; PAX5 (Y2H) [PMID 17145710]; HIPK1 (IP) [PMID 12529400]; CENPC (Y2H) [PMID 9645950, 17145710]; HSPB2 (IP) [PMID 11003656]; MDM2 (Y2H) [PMID 17145710, 18566590]; BCKDHB (IP) [PMID 14557665]; AR (Y2H) [PMID 15572661, 17145710]; SLC2A4 (Y2H) [PMID 11842083, 17145710]; RAD54L [PMID 12953102]; CDKN2A (Y2H) [PMID 18583933]; ETS1 (Y2H) [PMID 10698492, 17145710]; H4C9 (Y2H) [PMID 17145710]; PML (Y2H) [PMID 10669754, 17145710]
Interacts with: DAXX (Y2H) [PMID 11483955]; DAXX (Y2H) [PMID 11483955]; ACVR2A (Y2H) [PMID 11483955, 17145710]; CREBBP (Y2H) [PMID 17145710]; PAG1 [PMID 11799127]; PARK7 (Y2H) [PMID 17145710]; RASSF1 [PMID 18566590]; UBC (IP) [PMID 16810318]; UBE2I (IP) [PMID 11112409, 16713569]; SUMO1 (Y2H) [PMID 11112409, 17145710]; MCRS1 (Y2H) [PMID 11948183, 17145710]; USP7 (Y2H) [PMID 16845383, 17145710]; DEK (Y2H) [PMID 17145710]